TGFbR2 (transforming growth factor beta receptor 2)
Homo sapiens, Phospho.ELM

Substrates and sites (1):
- TGFBR2 (transforming growth factor beta receptor 2): Y424; S213; Y259; S416; Y336; S409
